MNXR105933: Amino Acid-Polyamine-Organocation (APC)

Reaction: L-homoserine [side 1] + L-arginine [side 2] = L-homoserine [side 2] + L-arginine [side 1]
Mass and charge balanced. Transport between compartments.
EC numbers: 2.A.3.8.15

The same reaction in each source database:
- BiGG r2022 (Amino Acid-Polyamine-Organocation (APC)): L-Arginine [cytosol] + L-Homoserine [extracellular] = L-Homoserine [cytosol] + L-Arginine [extracellular]
- VMH r2022: L-arginine [extracellular] + L-homoserine [cytosol] => L-arginine [cytosol] + L-homoserine [extracellular]
